Organism: Homo sapiens
Source: HPA subcellular, additional location

Members (8):
ADCY7, AGPAT1, IMPDH1, IMPDH2, ITGB2, PTAR1, SARAF, ZNF211

Category: Rods & Rings